Pathway figure: TLR-induced signalling pathways
Paper: Peripheral inflammation is associated with remote global gene expression changes in the brain. Carolyn A Thomson, et al. J Neuroinflammation. 2014;11:73-73. PMC4022192, Figure 5
Text mining of the figure suggests these Homo sapiens genes: TLR4, TLR1, TLR2, TLR6, TIRAP, MYD88, TLR7, IRF7, IRF3

Caption: TLR-induced signalling pathways. When activated, toll-like receptors (TLRs) either heterodimerize, such as TLR2 with either TLR1 or TLR6, or homodimerize to induce signalling pathway activation. Signalling is regulated by adaptor molecules. MyD88 is an adaptor used by all TLRs aside from TLR3. TLR7 recruits MyD88 directly, whereas TLR4 and TLR2 recruit MyD88 through bridging adapter TIRAP. MyD88 recruitment ultimately leads to the activation of nuclear transcription factor NFκB by releasing the p50 and p65 subunits from the NFκB inhibitor IκB. Activated NFκB then translocates to the nucleus to induce the expression of inflammatory cytokines. When activated by TLR7, MyD88 can also induce the phosphorylation and dimerization of interferon regulatory factor 7 (IRF7). This activation of IRF7 triggers the induction of IFNα. An alternative signalling pathway downstream of TLR4 involves the recruitment of adaptor molecule TRIF through bridging protein TRAM. This ultimately leads to activation of IRF3 and subsequent IFNβ induction (For review see []). Note that for simplicity the full complement of extracellular proteins involved in TLR for function are not represented in this diagram. Specifically, TLR4 requires MD-2, CD14 and LPS binding protein to bind LPS efficiently.
